Pathway: selenocysteinyl-tRNA(Sec) biosynthesis
Organism: Plasmodium falciparum (isolate 3D7)

Class: Aminoacyl-tRNA biosynthesis

Sub-pathway: L-seryl-tRNA(Sec) from L-serine and tRNA(Sec)
Step 1 of 1: Serine--tRNA ligase, cytoplasmic, gene PF3D7_1216000, UniProt Q8I5P7, EC 6.1.1.11
  tRNA(Ser) + L-serine + ATP = L-seryl-tRNA(Ser) + AMP + diphosphate + H(+) [RHEA:12292]
  tRNA(Sec) + L-serine + ATP = L-seryl-tRNA(Sec) + AMP + diphosphate + H(+) [RHEA:42580]
  Location: Cytoplasm
  Function: Catalyzes the attachment of serine to tRNA(Ser). Is also able to aminoacylate tRNA(Sec) with serine, to form the misacylated tRNA L-seryl-tRNA(Sec), which will be further converted into selenocysteinyl-tRNA(Sec) (By similarity).
  Evidence for the pathway: by similarity
